Pathway: AMP biosynthesis via de novo pathway
Organism: Streptococcus pyogenes serotype M49 (strain NZ131)

Class: Purine metabolism

Sub-pathway: AMP from IMP
Step 1 of 2: Adenylosuccinate synthetase, gene purA (Spy49_0141), UniProt B5XJH8, EC 6.3.4.4
  IMP + L-aspartate + GTP = N(6)-(1,2-dicarboxyethyl)-AMP + GDP + phosphate + 2 H(+) [RHEA:15753]
  Cofactors: Mg(2+)
  Location: Cytoplasm
  Function: Plays an important role in the de novo pathway of purine nucleotide biosynthesis. Catalyzes the first committed step in the biosynthesis of AMP from IMP.
  Evidence for the pathway: by sequence model
